trehalose biosynthesis III (MetaCyc pathway; reactions matched in BKMS-react)

- alpha,alpha-trehalose-phosphate synthase (GDP-forming) (EC 2.4.1.36): GDP-alpha-D-glucose + alpha-D-glucose 6-phosphate = alpha,alpha-trehalose 6-phosphate + GDP + H+
   note: natural substrates
   ids: MetaCyc 2.4.1.36-RXN
- alkaline phosphatase (EC 3.1.3.1) [Homo sapiens ALPP, ALPI, ALPG, ALPL; Mus musculus Iap, Alpg, Alpl; Saccharomyces cerevisiae S288C PHO8; Escherichia coli K-12 phoA; Bacillus subtilis subsp. subtilis str. 168 phoB, phoA, phoD]; validoxylamine A 7'-phosphate phosphatase (EC 3.1.3.101); trehalose-phosphatase (EC 3.1.3.12) [Saccharomyces cerevisiae S288C TPS2; Escherichia coli K-12 otsB; Arabidopsis thaliana TPPA, TPPB, TPPC, TPPD, TPPE, TPPF, TPPG, TPPH, TPPI, TPPJ]: alpha,alpha-trehalose 6-phosphate + H2O = alpha,alpha-trehalose + phosphate
   note: natural substrates
   ids: KEGG R02778,R06228; MetaCyc TREHALOSEPHOSPHA-RXN; SABIO-RK 2655; BRENDA BR15936
Gene names in square brackets are Swiss-Prot proteins with that EC number.